IDH3A: innate immunity interactions
Curated in InnateDB. Organism: Homo sapiens.

ADRB2 physically associates with IDH3A (physical association). coimmunoprecipitation, epithelial cell, embryonic kidney cell line, PMID 23798571